Organism: Gerbera hybrida (Daisy)

Member: Dihydroflavonol 4-reductase, gene DFR, UniProt P51105, EC 1.1.1.219, 1.1.1.234
  a (2R,3S,4S)-leucoanthocyanidin + NADP(+) = a (2R,3R)-dihydroflavonol + NADPH + H(+) [RHEA:54444]
  (2S)-flavan-4-ol + NADP(+) = (2S)-flavanone + NADPH + H(+) [RHEA:11228]

Pathway: anthocyanin biosynthesis (pigment biosynthesis) in Gerbera hybrida (Daisy).
